Phosphatidylethanolamine and phosphatidylserine metabolism

Organism: Cryptosporidium parvum Iowa II
Source: Library of Apicomplexan Metabolic Pathways (LAMP)

Phospholipids are crucial components of the cell membrane bilayers. Most of these phospholipids are composed of a diglyceride (diacylglycerol) moiety, a phosphate group and a simple organic molecule such as choline, serine or ethanolamine. The anionic phosphate groups and polar groups such as choline form the hydrophilic heads and the fatty acid chains in diacylglycerol form the hydrophobic tails in the membrane bilayer. Phosphatidic acids with ethanolamine and serine attached are referred to as phosphatidylethanolamine (cephalin) and phosphatidylserine respectively. Phosphatidylethanolamine is found in all living cells and it is the principal phospholipid in bacteria.
The apicomplexan parasites, Plasmodium falciparum and Toxoplasma gondii can de novo synthesise phospholipids such as phosphatidylcholine, phosphatidylethanolamine and phosphatidylserine from choline, ethanolamine and serine respectively [1, 2]. The measurement of activities of enzymes catalysing phosphatidylserine and phosphatidylethanolamine synthesis suggested that phosphatidylserine synthase in T. gondii catalyses the reaction via base (simple molecule group) exchange and the activity is dependent on ca2+ and phospholipids rather than on CDP-diacylglycerol. In addition, the inclusion of phosphatidylethanolamine in reaction has led to 6-8 fold increase in phosphatidylserine synthesis. This suggests that phosphatidylethanolamine provides phosphatidyl moiety and the enzyme replaces ethanolamine residue with serine leading to base-exchange based phosphatidylserine biosynthesis [2].
The analysis of Cryptosporidium genomes showed that they can also de novo synthesise phosphatidylethanolamine and phosphatidylserine. The enzymes which belong to the catabolism branch of phosphatidylethanolamine metabolism and cardiolipin biosynthesis present in T. gondii are also present in Cryptosporidia. The only exception which is present in T. gondii and absent in Cryptosporidia is phosphatidylethanolamine N-methyltransferase (2.1.1.17, produces monomethyl-phosphatidylethanolamine).

Sources and fates of metabolites:
- substrate Ethanolamine, from Host
- substrate Fatty acid, from Fatty acid elongation in the cytosol, Fatty acid elongation in the ER, Host
- product Cardiolipin, used in Inner mitochondrial membrane
- substrate Glycerol-3P, from Glycolysis, Phosphatidylcholine metabolism
- product Triacylglycerol, used in Recycling of phospholipids, Storage in lipid bodies
- substrate Serine, from Host
- substrate S-adenosylmethionine, from Methionine metabolism
- product S-adenosylhomocysteine, used in Methionine metabolism

Enzymes:
- Glycerol-3-phosphate O-acyltransferase; EC Number: 2.3.1.15; Gene id: cgd6_1270
- Diacylglycerol O-acyltransferase; EC Number: 2.3.1.20; Gene id: cgd2_1090
- Diacylglycerol O-acyltransferase; EC Number: 2.3.1.20; Gene id: cgd6_260
- 1-Acylglycerol-3-phosphate O-acyltransferase; EC Number: 2.3.1.51; Gene id: cgd8_1400
- Diacylglycerol kinase; EC Number: 2.7.1.107; Gene id: cgd3_2630
- Diacylglycerol kinase; EC Number: 2.7.1.107; Gene id: cgd4_4340
- Ethanolamine kinase; EC Number: 2.7.1.82; Gene id: cgd5_720
- Ethanolamine-phosphate cytidylyltransferase; EC Number: 2.7.7.14; Gene id: cgd7_2950
- Phosphatidate cytidylyltransferase; EC Number: 2.7.7.41; Gene id: cgd7_450
- Cardiolipin synthetase; EC Number: 2.7.8.-; Gene id: cgd3_2940
- Ethanolaminephosphotransferase; EC Number: 2.7.8.1; Gene id: cgd4_2790
- L-serine-phosphatidylethanolamine phosphatidyltransferase; EC Number: 2.7.8.29; Gene id: cgd1_1110
- CDP-diacylglycerol-glycerol-3-phosphate 3-phosphatidyltransferase; EC Number: 2.7.8.5; Gene id: cgd2_1110
- Phospholipase A2; EC Number: 3.1.1.4; Gene id: cgd7_2630
- Phospholipase A2; EC Number: 3.1.1.4; 3.1.1.3; Gene id: cgd2_4050
- Phosphatidylglycerophosphatase; EC Number: 3.1.3.27; Gene id: Missing in annotation
- Phospholipase C; EC Number: 3.1.4.3; Gene id: cgd4_2560
- Glycerophosphodiester phosphodiesterase; EC Number: 3.1.4.46; Gene id: cgd5_490
- Phosphatidylserine decarboxylase; EC Number: 4.1.1.65; Gene id: cgd3_2100
- Acyl-CoA synthetase; EC Number: 6.2.1.3; Gene id: cgd3_640
- Acyl-CoA synthetase; EC Number: 6.2.1.3; Gene id: cgd4_3400
- Acyl-CoA synthetase; EC Number: 6.2.1.3; Gene id: cgd5_3200
- Acyl-CoA binding protein; EC Number: none; Gene id: cgd1_1140
- MSF-1; EC Number: none; Gene id: cgd5_1390
